Reactions and enzymes of one metabolic pathway
- alkane 1-monooxygenase (EC 1.14.15.3): octane + reduced rubredoxin + O2 + 2 H+ = 1-octanol + oxidized rubredoxin + H2O
   note: Oxidized rubredoxin is re-reduced by NAD(P)H (see R02000, R02002); natural substrates, generic
   ids: KEGG R02879; MetaCyc ALKANE-1-MONOOXYGENASE-RXN; BRENDA BR29151
- rubredoxin-NAD+ reductase (EC 1.18.1.1); ferredoxin-NAD+ reductase (EC 1.18.1.3) [Escherichia coli K-12 hcaD]; rubredoxin-NAD(P)+ reductase (EC 1.18.1.4): 2 reduced rubredoxin + NAD+ = 2 oxidized rubredoxin + NADH + H+
   note: natural substrates
   ids: KEGG R02000; MetaCyc RUBREDOXIN--NAD+-REDUCTASE-RXN,RUBREDOXIN--NADP+-REDUCTASE-RXN_WOP; SABIO-RK 2039; BRENDA BR40365_WOP
- acetate-CoA ligase (EC 6.2.1.1) [Homo sapiens ACSS1, ACSS2, ACSS3, DIP2A; Mus musculus Acss1, Acss2, Acss3, Dip2a; Saccharomyces cerevisiae S288C ACS1, ACS2; Escherichia coli K-12 acs; Arabidopsis thaliana ACS, AAE7; Bacillus subtilis subsp. subtilis str. 168 acsA]; biotin-CoA ligase (EC 6.2.1.11); 4-coumarate-CoA ligase (EC 6.2.1.12) [Arabidopsis thaliana 4CL1, 4CL2, 4CL3, 4CL4, 4CLL1, 4CLL2, 4CLL3, 4CLL6, 4CLL8]; 6-carboxyhexanoate-CoA ligase (EC 6.2.1.14) [Bacillus subtilis subsp. subtilis str. 168 bioW]; medium-chain acyl-CoA ligase (EC 6.2.1.2) [Homo sapiens ACSM2A, ACSM2B, ACSF2, ACSL3, ACSL6, ACSM1, ACSM3, ACSM4, ACSM5, ACSM6; Mus musculus Acsf2, Acsl3, Acsl6, Acsm1, Acsm2, Acsm3, Acsm4, Acsm5; Arabidopsis thaliana AAE11, AAE7]; long-chain-fatty-acid-CoA ligase (EC 6.2.1.3) [Homo sapiens ACSBG1, ACSBG2, ACSL1, ACSL3, ACSL4, ACSL5, ACSL6, SLC27A1, SLC27A2, SLC27A3, SLC27A4, SLC27A5; Mus musculus Acsbg1, Acsbg2, Acsl1, Acsl3, Acsl4, Acsl5, Acsl6, Slc27a1, Slc27a2, Slc27a3, Slc27a4, Slc27a5; Saccharomyces cerevisiae S288C FAA1, FAA2, FAA3, FAA4; Escherichia coli K-12 fadD; Arabidopsis thaliana LACS1, LACS2, LACS3, LACS4, LACS5, LACS6, LACS7, LACS8, LACS9; Bacillus subtilis subsp. subtilis str. 168 lcfA, lcfB]; phenylacetate-CoA ligase (EC 6.2.1.30) [Escherichia coli K-12 paaK]; marinolic acid-CoA ligase (EC 6.2.1.60): ATP + n-caprylate + CoA = AMP + diphosphate + n-capryloyl-CoA
   note: natural substrates
   ids: MetaCyc R223-RXN; SABIO-RK 8090; BRENDA BS158
- succinate-semialdehyde dehydrogenase [NAD(P)+] (EC 1.2.1.16) [Saccharomyces cerevisiae S288C UGA2; Escherichia coli K-12 sad]; succinate-semialdehyde dehydrogenase (NAD+) (EC 1.2.1.24) [Homo sapiens ALDH2, ALDH5A1; Mus musculus Aldh2, Aldh5a1; Escherichia coli K-12 puuC; Arabidopsis thaliana ALDH5F1]; 2,5-dioxovalerate dehydrogenase (EC 1.2.1.26) [Bacillus subtilis subsp. subtilis str. 168 gucD]; benzaldehyde dehydrogenase (NAD+) (EC 1.2.1.28) [Homo sapiens ALDH1A1, ALDH1B1, ALDH3A1, ALDH3B1; Mus musculus Aldh1a1, Aldh1b1, Aldh3a1, Aldh3b1; Bacillus subtilis subsp. subtilis str. 168 yfmT]; aldehyde dehydrogenase (NAD+) (EC 1.2.1.3) [Homo sapiens ALDH1A1, ALDH1B1, ALDH3A2, ALDH3B2, ALDH7A1, ALDH9A1, ALDH2; Mus musculus Aldh1a1, Aldh1a7, Aldh1b1, Aldh3a2, Aldh3b2, Aldh3b3, Aldh7a1, Aldh9a1, Aldh2; Saccharomyces cerevisiae S288C ALD2, ALD3, HFD1; Arabidopsis thaliana ALDH22A1, ALDH2B4, ALDH2B7, ALDH2C4, ALDH3F1, ALDH3H1, ALDH3I1, ALDH7B4; Bacillus subtilis subsp. subtilis str. 168 ywdH, aldX, dhaS, aldY]; retinal dehydrogenase (EC 1.2.1.36) [Homo sapiens ALDH1A1, ALDH1A2, ALDH1A3, ALDH1B1, ALDH2; Mus musculus Aldh1a1, Aldh1a2, Aldh1a3, Aldh1b1, Aldh2]; phenylacetaldehyde dehydrogenase (EC 1.2.1.39) [Escherichia coli K-12 feaB]; 4-trimethylammoniobutyraldehyde dehydrogenase (EC 1.2.1.47) [Homo sapiens ALDH9A1; Mus musculus Aldh9a1; Arabidopsis thaliana ALDH10A8, ALDH10A9]; long-chain-aldehyde dehydrogenase (EC 1.2.1.48) [Homo sapiens ALDH3B1, ALDH3B2; Mus musculus Aldh3b1, Aldh3b2]; aldehyde dehydrogenase [NAD(P)+] (EC 1.2.1.5) [Homo sapiens ALDH3A1, ALDH3B1; Mus musculus Aldh3a1, Aldh3b1; Saccharomyces cerevisiae S288C ALD4]; salicylaldehyde dehydrogenase (EC 1.2.1.65); farnesal dehydrogenase (EC 1.2.1.94) [Homo sapiens ALDH3A2; Mus musculus Aldh3a2]; long-chain-alcohol dehydrogenase (EC 1.1.1.192): octanal + NAD+ + H2O = octanoate + NADH + H+
   note: natural substrates
   ids: MetaCyc R222-RXN; SABIO-RK 6785; BRENDA BS189254
Gene names in square brackets are Swiss-Prot proteins with that EC number.

Pathway: octane oxidation (BRENDA pathway; reactions matched in BKMS-react)